Reaction: putidaredoxin:NAD+ oxidoreductase
KEGG reaction R10048

[Equation]
Reduced putidaredoxin + NAD+ <=> Oxidized putidaredoxin + NADH + H+

[Compounds]
- NAD+ (C00003, C21H28N7O14P2)
- NADH (C00004, C21H29N7O14P2)
- H+ (C00080, H)
- Reduced putidaredoxin (C02069)
- Oxidized putidaredoxin (C03302)

[Substrate-product pairs]
- NAD+ / NADH (RC00001)

[Enzymes]
- putidaredoxin---NAD+ reductase (EC 1.18.1.5)

[Cross-references]
- RHEA: 33066
